Reaction: 19-(4-hydroxyphenyl)nonadecanoate:[acyl-carrier protein] ligase (AMP-forming)
KEGG reaction R11924

[Equation]
ATP + 19-(4-Hydroxyphenyl)nonadecanoate + Acyl-carrier protein <=> AMP + Diphosphate + 19-(4-Hydroxyphenyl)nonadecanoyl-[acp]

[Compounds]
  ATP (C00002, C10H16N5O13P3)
  Diphosphate (C00013, H4P2O7)
  AMP (C00020, C10H14N5O7P)
  Acyl-carrier protein (C00229, HSR)
  19-(4-Hydroxyphenyl)nonadecanoate (C21448, C25H42O3)
  19-(4-Hydroxyphenyl)nonadecanoyl-[acp] (C21507, C25H41O2SR)

[Substrate-product pairs]
  19-(4-Hydroxyphenyl)nonadecanoate / 19-(4-Hydroxyphenyl)nonadecanoyl-[acp] (RC00014)
  Acyl-carrier protein / 19-(4-Hydroxyphenyl)nonadecanoyl-[acp] (RC00039)

[Enzymes]
  4-hydroxyphenylalkanoate adenylyltransferase FadD29 (EC 6.2.1.51)

[Orthologs]
  4-hydroxyphenylalkanoate adenylyltransferase (fadD29, K21059)

[Comment]
  two-step reaction (see R11538+R11925)

[Cross-references]
  RHEA: 55731
